# secreted frizzled-related protein 1
KEGG ortholog K02166
Symbol: SFRP1

## Pathways
Wnt signaling pathway (map04310)

## Genes in model organisms
Homo sapiens (human): SFRP1
Mus musculus (house mouse): Sfrp1
Rattus norvegicus (rat): Sfrp1
Danio rerio (zebrafish): sfrp1a, sfrp1b

## Cross-references
GO: 0017147

## References
Ezan J et al. FrzA/sFRP-1, a secreted antagonist of the Wnt-Frizzled pathway, controls vascular cell proliferation in vitro and in vivo. Cardiovasc Res 63:731-8 (2004) doi:10.1016/j.cardiores.2004.05.006
